Acetyl-CoA (cpd00022) in ModelSEED biochemistry (part 2 of 3)

formula C23H34N7O17P3S, charge -4, mass 806.0; SMILES CC(=O)SCCNC(=O)CCNC(=O)[C@H](O)C(C)(C)COP(=O)([O-])OP(=O)([O-])OC[C@H]1O[C@@H](n2cnc3c(N)ncnc32)[C@H](O)[C@@H]1OP(=O)([O-])[O-]; InChIKey ZSLZBFCDCINBPY-ZSJPKINUSA-J

Synonyms: 3'-phosphonatoadenosine 5'-(3-{(3R)-4-[(3-{[2-(acetylsulfanyl)ethyl]amino}-3-oxopropyl)amino]-3-hydroxy-2,2-dimethyl-4-oxobutyl} diphosphate); AcCoA(4-); Acetyl coenzyme A; ac-S-CoA; ac-CoA; acetyl coenzyme-A; acetyl-S-CoA; acetyl-CoA tetraanion

KEGG C00024; MetaCyc ACETYL-COA; ChEBI 57288; BiGG accoa

- H2O + ATP + CO2 + Acetyl-CoA <=> ADP + Phosphate + 2 H+ + Malonyl-CoA (rxn11196)
- Acetyl-CoA + ACP <=> CoA + Acyl-[acyl-carrier protein] (rxn11231)
- Acetyl-CoA + H+ + Butyrate <=> Acetate + M_Butyrate_Coa (rxn11378)
- Acetyl-CoA + dTDP-4-amino-4,6-dideoxy-D-galactose <=> CoA + H+ + dTDP-4-acetamido-4,6-dideoxy-D-galactose (rxn11409, EC 2.3.1.-, 2.3.1.210)
- Acetyl-CoA + N-Hydroxyarylamine => CoA + N-(Acetyloxy)benzenamine (rxn11588, EC 2.3.1.118)
- Acetyl-CoA + Isoniazid => CoA + N-Acetylisoniazid (rxn11776, EC 2.3.1.5)
- Acetyl-CoA + Acetylhydrazine => CoA + Diacetylhydrazine (rxn11778, EC 2.3.1.5)
- H2O + Acetyl-CoA + 2-Oxoadipate => CoA + H+ + (R)-(homo)2citrate (rxn11858, EC 4.1.3.-)
- H2O + Acetyl-CoA + 2-Oxopimelate <=> CoA + H+ + (R)-(homo)3citrate (rxn11859, EC 4.1.3.-)
- Acetyl-CoA + Histone-L-lysine <=> CoA + H+ + Acetylhistone (rxn11984, EC 2.3.1.48)
- Acetyl-CoA + 2 H+ + Corrinoid <=> CoA + CO + Methylcorrinoid (rxn12080, EC 2.3.1.169)
- Acetyl-CoA + L-Menthol <=> CoA + Menthyl acetate (rxn12171, EC 2.3.1.69)
- Acetyl-CoA + (+)-Neomenthol <=> CoA + Neomenthyl acetate (rxn12172, EC 2.3.1.69)
- Acetyl-CoA + d-Borneol <=> CoA + Bornyl acetate (rxn12173, EC 2.3.1.69)
- Acetyl-CoA + Ethanol <=> CoA + Acetic ester (rxn13367)
- Acetyl-CoA + Isoamyl alcohol <=> CoA + Isoamyl acetate (rxn13368)
- Acetyl-CoA + 2-methyl-1-butanol <=> CoA + 2-methylbutyl acetate (rxn13369)
- Acetyl-CoA + Isobutyl alcohol <=> CoA + isobutyl acetate (rxn13370)
- Acetyl-CoA + 2-phenylethanol <=> CoA + Phenethyl acetate (rxn13371, EC 2.3.1.224, 2.3.1.84)
- Acetyl-CoA + H+ + Butyrate <=> Acetate + Butyrate-Coa (rxn13427)
- H2O + Acetyl-CoA + (Hydroxyphosphinyl)pyruvate <=> CoA + H+ + 2-Phosphinomethylmalate (rxn13965, EC 2.3.3.18)
- CO2 + Acetyl-CoA + H+ + 2 Reducedferredoxin <=> CoA + Pyruvate + 2 Oxidizedferredoxin (rxn13974, EC 1.2.7.-, 1.2.7.1)
- H2O + Acetyl-CoA + 4-methylthio 2-oxobutyrate <=> CoA + H+ + 2-(2'-Methylthio)ethylmalate (rxn14004, EC 2.3.3.-)
- Acetyl-CoA + Demethylphosphinothricin <=> CoA + H+ + N-Adpt (rxn14043, EC 2.3.1.-, 2.3.1.183)
- H2O + Acetyl-CoA + 9-Methylthio-2-nonanoic acid <=> CoA + H+ + 2-(7'-Methylthio)heptylmalate (rxn14102, EC 2.3.3.-)
- Acetyl-CoA + Aniline <=> CoA + Acetanilide (rxn14131)
- H2O + Acetyl-CoA + 2-Oxo-5-methylthiopentanoic acid <=> CoA + H+ + 2-(3'-Methylthio)propylmalate (rxn14183, EC 2.3.3.-, 2.3.3.17)
- H2O + Acetyl-CoA + 2-Oxo-7-methylthioheptanoic acid <=> CoA + H+ + 2-(5'-Methylthio)pentylmalate (rxn14205, EC 2.3.3.-)
- Acetyl-CoA + D-Alanine <=> CoA + 2-Amino-4-oxopentanoate (rxn14242, EC 2.3.1.-)
- Acetyl-CoA + Phosphinothricin <=> CoA + H+ + N-Acetylphinothricin (rxn14279, EC 2.3.1.183)
- Acetyl-CoA + Pseudotropine <=> CoA + Acetylpseudotropine (rxn14287, EC 2.3.1.186)
- H2O + Acetyl-CoA + 2-Oxo-6-methylthiohexanoic acid <=> CoA + H+ + 2-(4'-Methylthio)butylmalate (rxn14308, EC 2.3.3.-)
- Acetyl-CoA + Tropine <=> CoA + Acetyltropine (rxn14332, EC 2.3.1.185)
- H2O + Acetyl-CoA + 8-Methylthio-2-octanoic acid <=> CoA + H+ + 2-(6'-Methylthio)hexylmalate (rxn14347, EC 2.3.3.-)
- H2O + Acetyl-CoA + 2-Oxo acid <=> CoA + H+ + 2-Alkylmalic acid (rxn14351, EC 2.3.3.-)
- Acetyl-CoA + beta-D-Glucosamine <=> CoA + H+ + N-Acetyl-beta-D-glucosamine (rxn15158, EC 2.3.1.3)
- Acetyl-CoA + alpha-Maltose <=> CoA + Acetyl-maltose (rxn15223, EC 2.3.1.79)
- Acetyl-CoA + N-Acetyl-alpha-neuraminate <=> CoA + N-Acetyl-4-O-acetylneuraminate (rxn15258, EC 2.3.1.44)
- Acetyl-CoA + N-Acetyl-beta-neuraminate <=> CoA + N-Acetyl-4-O-acetylneuraminate (rxn15259, EC 2.3.1.44)
- Acetyl-CoA + N-Acetyl-alpha-neuraminate <=> CoA + N-Acetyl-7-O-acetylneuraminate (rxn15260, EC 2.3.1.45)
- Acetyl-CoA + N-Acetyl-beta-neuraminate <=> CoA + N-Acetyl-7-O-acetylneuraminate (rxn15261, EC 2.3.1.45)
- Acetyl-CoA + N-Acetyl-alpha-neuraminate <=> CoA + N-Acetyl-9-O-acetylneuraminate (rxn15262, EC 2.3.1.45)
- Acetyl-CoA + N-Acetyl-beta-neuraminate <=> CoA + N-Acetyl-9-O-acetylneuraminate (rxn15263, EC 2.3.1.45)
- Acetyl-CoA + D-Carnitine <=> CoA + O-Acetylcarnitine (rxn15328, EC 2.3.1.7)
- Acetyl-CoA + (R)-2-Hydroxyglutarate <=> Acetate + 2-Hydroxyglutaryl-CoA (rxn15438, EC 2.8.3.12)
- Acetyl-CoA + (S)-2-Hydroxyglutarate <=> Acetate + 2-Hydroxyglutaryl-CoA (rxn15439, EC 2.8.3.12)
- NADPH + Acetyl-CoA + H+ + Malonyl-CoA <=> 2 H2O + 2 NADP + 2 CoA + 2 CO2 + Higher fatty acid (rxn15527, EC 2.3.1.85)
- NADH + NADPH + Acetyl-CoA + H+ + Malonyl-CoA <=> H2O + NAD + NADP + CoA + CO2 + Long-chain acyl-CoA (rxn15530, EC 2.3.1.86)
- Acetyl-CoA + L-2-Amino-4-(hydroxymethylphosphinyl)butanoate <=> CoA + H+ + N-Acetylphinothricin (rxn15875, EC 2.3.1.183)
- Acetyl-CoA + H+ + H4MPT <=> CoA + CO + 5-Methyl-H4MPT (rxn15962, EC 1.2.7.4, 1.2.99.2)
- Acetyl-CoA + H+ + Malonyl-CoA <=> CoA + CO2 + Acetoacetyl-CoA (rxn16368, EC 2.3.1.194)
- Acetyl-CoA + 1-O-[2-(L-Cysteinamido)-2-deoxy-alpha-D-glucopyranosyl]-1D-myo-inositol <=> CoA + H+ + Mycothiol (rxn16464, EC 2.3.1.189)
- Acetyl-CoA + 3-Hexenol <=> CoA + (Z)-3-Hexen-1-ol acetate (rxn16473, EC 2.3.1.195)
- Acetyl-CoA + UDP-4-amino-4,6-dideoxy-N-acetyl-beta-L-altrosamine <=> CoA + H+ + UDP-2,4-bis(acetamido)-2,4,6-trideoxy-beta-L-altropyranose (rxn16683, EC 2.3.1.-, 2.3.1.202)
- Acetyl-CoA + dTDP-3-amino-3,6-dideoxy-alpha-D-galactopyranose <=> CoA + H+ + dTDP-3-acetamido-3,6-dideoxy-alpha-D-galactopyranose (rxn16713, EC 2.3.1.197)
- Acetyl-CoA + 1-Alkyl-sn-glycerol-3-phosphates <=> CoA + 1-Alkyl-2-acetyl-sn-glycero-3-phosphates (rxn17449, EC 2.3.1.105)
- Acetyl-CoA + N-Hydroxy-Arylamines <=> CoA + N-Acetoxy-Arylamines (rxn17451, EC 2.3.1.118)
- Acetyl-CoA + Ribosomal-Protein-L-Alanines <=> CoA + Ribosomal-Protein-N-Acetyl-L-Alanines (rxn17454, EC 2.3.1.128)
- Acetyl-CoA + 1-Alkyl-sn-glycero-3-phosphocholines <=> CoA + Alkyl-acetyl-glycero-phosphocholines (rxn17479, EC 2.3.1.67)
- Acetyl-CoA + Heparan-sulfate-D-glucosaminides <=> CoA + H+ + Heparan-NAc-glucosaminide (rxn17483, EC 2.3.1.78)
- Acetyl-CoA + S-Substituted-L-Cysteines <=> CoA + H+ + S-Substituted-N-Acetyl-L-Cysteines (rxn17484, EC 2.3.1.80)
- Acetyl-CoA + Corrinoid-Fe-S-proteins <=> CoA + CO + Methylated-corrinoid-Fe-S-Proteins (rxn19033, EC 2.3.1.169)
- Acetyl-CoA + Alcohols <=> CoA + Acetic-Esters (rxn19097, EC 2.3.1.84)
- Acetyl-CoA + Deoxystreptamine-Antib <=> CoA + H+ + N3-Acetal-deoxystreptamine-antib (rxn19163, EC 2.3.1.81)
- Acetyl-CoA + 2-Arylethylamines <=> CoA + H+ + N-Acetyl-2-Arylethylamines (rxn19179, EC 2.3.1.87)
- Acetyl-CoA + 5 H+ + Aryl-Amines <=> CoA + N-Acetylarylamine (rxn19196, EC 2.3.1.5)
- H2O + Acetyl-CoA + tetrahydrosarcinapterin + 2 Oxidized-ferredoxins <=> CoA + CO2 + 2 H+ + 5-Methyl-H4SPT + 2 Reduced-ferredoxins (rxn19267, EC 2.1.1.-, 2.3.3.-)
- Acetyl-CoA + L-Serine + H2S <=> CoA + Acetate + L-Cysteine (rxn19345)
- Acetyl-CoA + D-Amino-Acids <=> CoA + H+ + N-Acetyl-D-amino acid (rxn19364, EC 2.3.1.36)
- Acetyl-CoA + Aliphatic-Alpha-Omega-Diamines <=> CoA + H+ + Aliphatic-N-Acetyl-Diamines (rxn19472, EC 2.3.1.57)
- Acetyl-CoA + 13-Sophorosyloxydocosanoic acid <=> CoA + 13-[O(2')-beta-D-glucopyranosyl-beta-D-glucopyranosyloxy]docosanoate O(6'')-acetate (rxn19481, EC 2.3.1.-)
- Acetyl-CoA + 13-[O(2')-beta-D-glucopyranosyl-beta-D-glucopyranosyloxy]docosanoate O(6'')-acetate <=> CoA + 13-[O(2')-beta-D-glucopyranosyl-beta-D-glucopyranosyloxy]docosanoate O(6'),O(6'')-diacetate (rxn19482, EC 2.3.1.-)
- 2 NADPH + Acetyl-CoA + 2 H+ + Malonyl-CoA <=> 2 NADP + 2 CoA + CO2 + Long-Chain-Fatty-Acids (rxn19693, EC 2.3.1.85)
- 2 NADH + 2 NADPH + Acetyl-CoA + 4 H+ + Malonyl-CoA <=> 2 NAD + 2 NADP + CoA + CO2 + Fatty-Acyl-CoA (rxn19694, EC 2.3.1.86)
- Acetyl-CoA + Beta-D-Galactosides <=> CoA + 6-Acetyl-Beta-D-Galactosides (rxn19743, EC 2.3.1.18)
- Acetyl-CoA + L-Histidine <=> CoA + H+ + N-acetyl-L-histidine (rxn19895, EC 2.3.1.33)
- Acetyl-CoA + Histones <=> CoA + Acetylated-histones (rxn19897, EC 2.3.1.48)
- Acetyl-CoA + Saturated-Fatty-Acyl-CoA <=> CoA + 3-KETOACYL-COA (rxn19961, EC 2.3.1.16)
- Acetyl-CoA + L-Lysine <=> CoA + H+ + N6-acetyl-L-lysine (rxn20056, EC 2.3.1.32)
- Acetyl-CoA + Monoterpenols <=> CoA + Monoterpenol-Acetate-Esters (rxn20206, EC 2.3.1.69)
- Acetyl-CoA + Peptides <=> CoA + N-ACETYLPEPTIDE (rxn20510, EC 2.3.1.88)
- Acetyl-CoA + CPD-10464 <=> CoA + CPD-10465 (rxn20604, EC 2.3.1.136)
- Acetyl-CoA + (S)-5-Amino-3-oxohexanoate <=> Acetoacetate + 3-Aminobutanoyl-CoA (rxn20665, EC 2.3.1.247)
- Acetyl-CoA + UDP-4-amino-4,6-dideoxy-N-acetyl-beta-L-altrosamine <=> CoA + H+ + UDP-2,4-bis(acetylamino)-2,4,6-trideoxy-beta-L-altropyranose (rxn20797, EC 2.3.1.202)
- Acetyl-CoA + (2S)-Methylsuccinyl-CoA <=> CoA + 4-methyl-3-ketoadipyl-CoA (rxn20845, EC 2.3.1.174)
- Acetyl-CoA + 4 H+ + 5 Malonyl-CoA => H2O + 6 CoA + 5 CO2 + hexaketide pyrone (rxn21128)
- Acetyl-CoA + 3 H+ + 5 Malonyl-CoA <=> O2 + 6 CoA + 6 CO2 + 1,8-Dihydroxy-3-methylnaphthalene (rxn21129)
- Acetyl-CoA + 1-amino-5-hydroxyaminopentane <=> CoA + N-(5-aminopentyl)-N-hydroxyacetamide (rxn21298)
- Acetyl-CoA + N5-hydroxy-L-ornithine <=> CoA + N5-acetyl-N5-hydroxy-L-ornithine (rxn21421)
- Acetyl-CoA + fumigaclavine B <=> CoA + fumigaclavine A (rxn21730)
- Acetyl-CoA + chloroethylmalonyl-CoA + L-3-cyclohex-2'-enylalanine => 2 CoA + CO2 + H+ + Salinosporamide_A (rxn22082)
- Acetyl-CoA + Streptothricin F <=> CoA + H+ + Nbeta-acetylstreptothricin F (rxn22105)
- Acetyl-CoA + D-Man-beta-(1->4)-GlcA-beta-(1->2)-D-Man-alpha-(1->3)-D-Glc-beta-(1->4)-D-Glc-alpha-1-diphospho-ditrans,octacis-undecaprenol <=> CoA + D-Man-beta-(1,4)- GlcA-beta-(1,2)-6-O-acetyl-D-Man-alpha-(1,3)-D-Glc-beta-(1,4)-Glc-alpha-1-diphosphoundecaprenol (rxn22150)
- Acetyl-CoA + D-Man-beta-(1,4)- GlcA-beta-(1,2)-6-O-acetyl-D-Man-alpha-(1,3)-D-Glc-beta-(1,4)-Glc-alpha-1-diphosphoundecaprenol <=> CoA + N-acetyl-D-Man-beta-(1,4)- GlcA-beta-(1,2)-N-acetyl-D-Man-alpha-(1,3)-D-Glc-beta-(1,4)-Glc-alpha-1-diphosphoundecaprenol (rxn22151)
- Acetyl-CoA + L-Rha-beta-(1,6)-Glc-beta-(1,6)-Glc-alpha-(1,4)-GlcA-beta-(1,2)-D-Man-alpha-(1,3)-D-Glc-beta-(1,4)-Glc-alpha-1-diphosphoundecaprenol <=> CoA + L-Rha-beta-(1,6)-Glc-beta-(1,6)-Glc-alpha-(1,4)-GlcA-beta-(1,2)-NAc-D-Man-alpha-(1,3)-D-Glc-beta-(1,4)-Glc-alpha-1-diphosphoundecaprenol (rxn22159)
- Acetyl-CoA + L-Rha-beta-(1,6)-Glc-beta-(1,6)-Glc-alpha-(1,4)-GlcA-beta-(1,2)-NAc-D-Man-alpha-(1,3)-D-Glc-beta-(1,4)-Glc-alpha-1-diphosphoundecaprenol <=> CoA + L-Rha-beta-(1,6)-Glc-beta-(1,6)-Glc-alpha-(1,4)-GlcA-beta-(1,2)-NAc-D-Man-alpha-(1,3)-D-Glc-beta-(1,4)-Nac-Glc-alpha-1-diphosphoundecaprenol (rxn22160)
- H2O + 5 NADPH + Acetyl-CoA + 3 H+ + 9 Malonyl-CoA <=> 5 NADP + 10 CoA + 9 CO2 + 3,5,7,9,11,13,15,17,19-nonaoxoicosanoate (rxn22284)
- Acetyl-CoA + GDP-D-glucosamine <=> CoA + H+ + GDP-N-acetyl-D-glucosamine (rxn22642)
- Acetyl-CoA + GDP-4-amino-4,6-dideoxy-alpha-D-N-acetylglucosamine <=> CoA + H+ + GDP-2,4-diacetamido-2,4,6-trideoxy-alpha-D-glucopyranose (rxn22645)
- Acetyl-CoA + n-Butanol <=> CoA + Butyl acetate (rxn22822, EC 2.3.1.84)
- Acetyl-CoA + Ethanol <=> CoA + Ethyl acetate (rxn22823, EC 2.3.1.268, 2.3.1.84)
- Acetyl-CoA + Propionyl-CoA <=> CoA + beta-ketovaleryl-CoA (rxn23003, EC 2.3.1.9)
- 6 NADPH + Acetyl-CoA + 12 H+ + 6 D-methylmalonyl-CoA => H2O + 6 NADP + 7 CoA + 6 CO2 + 8,8a-Deoxyoleandolide (rxn23244, EC 2.3.1.-)
- Acetyl-CoA + UDP-4-amino-4,6-dideoxy-alpha-D-N-acetyl-D-glucosamine <=> CoA + H+ + UDP-2,4-diacetamido-2,4,6-trideoxy-alpha-D-glucopyranose (rxn23511, EC 2.3.1.-, 2.3.1.203)
- 5 NADPH + Acetyl-CoA + 3 H+ + 9 Malonyl-CoA + Polyketide-ACP-Proteins <=> 3 H2O + 5 NADP + 10 CoA + 9 CO2 + CPD-14356 (rxn23632)
- 2 H2O + Acetyl-CoA => CoA + Glyoxalate + 5 H+ (rxn23808)
- Acetyl-CoA + L-2-Aminoadipate <=> CoA + H+ + N2-Acetyl-L-aminoadipate (rxn24059)
- Acetyl-CoA + Phenylcarbinol <=> CoA + benzylacetate (rxn24202, EC 2.3.1.224, 2.3.1.84)
- Acetyl-CoA + N4-hydroxy-1-aminopropane <=> CoA + N4-acetyl-N4-hydroxy-1-aminopropane (rxn24204, EC 2.3.1.M54)
- Acetyl-CoA + 5 H+ + 6 Malonyl-CoA => H2O + 7 CoA + 7 CO2 + 2-acetonyl-7-hydroxy-5-methylchromone (rxn24284, EC 2.3.1.-)
- NADPH + Acetyl-CoA + 5 H+ + 4 Malonyl-CoA => H2O + NADP + 5 CoA + 4 CO2 + 6-Hydroxymellein (rxn24287)
- Acetyl-CoA + 12 H+ + 5 Malonyl-CoA => 2 H2O + 6 CoA + 5 CO2 + 2,4-dihydroxy-6-pentylbenzoic acid (rxn24486)
- H2O + Acetyl-CoA + trans-homoaconitate => CoA + H+ + pentane-1,3,4,5-tetracarboxylate (rxn24623)
- Acetyl-CoA + Succinate <=> Acetate + Succinyl-CoA (rxn25164, EC 2.8.3.18)
- H2O + Acetyl-CoA + 2-(2-methylidenecyclopropyl)-2-oxoacetate <=> CoA + H+ + 2-hydroxy-2-(2-methylidenecyclopropyl)butanedioic acid (rxn25415, EC 2.3.-.-)
- Acetyl-CoA + Geraniol <=> CoA + Geranyl acetate (rxn25433)
- Acetyl-CoA + 1-Methylpyrrolinium => 1-methylpyrrolidine-2-acetyl-CoA (rxn25435)
- Acetyl-CoA + 1-methylpyrrolidine-2-acetyl-CoA <=> CoA + 4-(1-methyl-2-pyrrolidinyl)-3-oxobutanoyl-CoA (rxn25436)
- Acetyl-CoA + Deacetylcolchicine <=> CoA + H+ + Colchicine (rxn25453)
- Acetyl-CoA + Coniferol <=> CoA + Coniferyl acetate (rxn25470)
- Acetyl-CoA + CPD-9998 <=> CoA + H+ + N-Acetylphinothricin (rxn25530, EC 2.3.1.183)
- Acetyl-CoA + N6,N6,O-tridemethylpuromycin <=> CoA + H+ + N-acetyl-N6,N6,O-tridemethylpuromycin (rxn25578)
- Acetyl-CoA + Pyruvate-dehydrogenase-dihydrolipoate <=> CoA + Pyruvate-dehydrogenase-acetylDHlipoyl (rxn25978, EC 2.3.1.12)
- Acetyl-CoA + Carboxybiotin-BCCP <=> Malonyl-CoA + BCCP-dimers (rxn26091, EC 6.4.1.2)
- H2O + ATP + Acetyl-CoA + Elongation-tRNAmet <=> ADP + Phosphate + CoA + H+ + Elongator-tRNAMet-acetylcytidine (rxn26343, EC 2.3.1.193)
- Acetyl-CoA + L-Methionine <=> CoA + H+ + N-Acetylmethionine (rxn26464)
- Acetyl-CoA + Tubulin-L-Lysine <=> CoA + H+ + Tubulin-acetyl-L-lysine (rxn27398, EC 2.3.1.108)
- Acetyl-CoA + EG10873-MONOMER <=> CoA + MONOMER0-2811 (rxn28675, EC 2.3.1.-)
- Acetyl-CoA + Undecaprenyl diphosphate galactose-rhamnose-mannose-abequose <=> CoA + Undecaprenyl diphosphate galactose-rhamnose-mannose-abequose-acetyl (rxn30505)
- Acetyl-CoA + 3-Methyl-2-oxobutanoate => CoA + 2-Isopropylmalate (rxn30571)
- Acetyl-CoA + Oxaloacetate => CoA + Citrate (rxn30631, EC 2.3.3.1)
- H2O [inside] + Acetyl-CoA [outside] + Oxaloacetate [outside] <=> CoA [outside] + H+ [outside] + Citrate [outside] (rxn30641)
- H2O + 7 ATP + 14 NADPH + 8 Acetyl-CoA + 6 H+ => 14 NADP + 7 ADP + 7 Phosphate + 8 CoA + Palmitate (rxn30666)
- Acetyl-CoA + Acetoacetyl-CoA => CoA + HMG-CoA (rxn30701)
- Acetyl-CoA + Glyoxalate => CoA + L-Malate (rxn30728)
- Acetyl-CoA + 4-methylthio 2-oxobutyrate => CoA + 2-(2'-Methylthio)ethylmalate (rxn30806)
- Acetyl-CoA + 2-Oxo-5-methylthiopentanoic acid => CoA + 2-(3'-Methylthio)propylmalate (rxn31068)
- Acetyl-CoA + 2-Oxo-6-methylthiohexanoic acid => CoA + 2-(4'-Methylthio)butylmalate (rxn31069)
- Acetyl-CoA + 2-Oxo-7-methylthioheptanoic acid => CoA + 2-(5'-Methylthio)pentylmalate (rxn31070)
- Acetyl-CoA + 8-Methylthio-2-octanoic acid => CoA + 2-(6'-Methylthio)hexylmalate (rxn31071)
- Acetyl-CoA + 9-Methylthio-2-nonanoic acid => CoA + 2-(7'-Methylthio)heptylmalate (rxn31072)
- Acetyl-CoA + Enzyme N6-(dihydrolipoyl)lysine <=> CoA + [Dihydrolipoyllysine-residue acetyltransferase] S-acetyldihydrolipoyllysine (rxn31433)
- Acetyl-CoA + (GlcA)2(GlcN)1(GlcNAc)1(S)2 <=> CoA + (GlcA)2(GlcNAc)2(S)2 (rxn31535, EC 2.3.1.78)
- Acetyl-CoA + D-Glucosamine1-phosphate <=> CoA + H+ + N-Acetyl-alpha-D-glucosamine 1-phosphate (rxn33581, EC 2.3.1.157)
- 8 ATP [outside] + 16 NADPH [outside] + 9 Acetyl-CoA [outside] + 16 H+ [outside] <=> 7 H2O [inside] + 16 NADP [outside] + 8 ADP [inside] + 8 Phosphate [outside] + 9 CoA [outside] + 18 Carbon Fatty Acid Chain [outside] (rxn33896)
- 7 ATP + 14 NADPH + 8 Acetyl-CoA + 14 H+ => 6 H2O + 14 NADP + 7 ADP + 7 Phosphate + 8 CoA + Palmitate (rxn33898)
- 7 ATP + 14 NADPH + 8 Acetyl-CoA + 14 H+ <=> 6 H2O + 14 NADP + 7 ADP + 7 Phosphate + 8 CoA + d (rxn33899)
- ATP + 2 NADPH + Acetyl-CoA + 3 H+ + H2CO3 => H2O + 2 NADP + ADP + Phosphate + CoA + CO2 (rxn33905, EC 2.3.1.-)
- Acetyl-CoA + Chlorplastic Serine <=> CoA + O-Acetyl-L-serine (rxn33958, EC 2.3.1.30)
- ATP + NADPH + Acetyl-CoA + 2 L-Glutamate <=> NADP + ADP + Phosphate + CoA + 2-Oxoglutarate + N-Acetylornithine (rxn33986, EC 1.2.1.38, 2.3.1.1)
- H2O + ATP + NADPH + Acetyl-CoA + 2 L-Glutamate <=> NADP + ADP + Phosphate + CoA + 2-Oxoglutarate + Acetate + Ornithine (rxn33990, EC 1.2.1.38, 2.3.1.11)
- Acetyl-CoA + Retinol <=> CoA + all-trans-Retinyl acetate (rxn35463)
- Acetyl-CoA + Carnitine <=> CoA + O-Acetylcarnitine (rxn39338)
- Acetyl-CoA + Poly(sialoside) <=> CoA + Polysialic acid acetylated at O-7 (rxn39467)
- 2 NADPH + Acetyl-CoA + 2 H+ + Malonyl-CoA <=> H2O + 2 NADP + 2 CoA + CO2 + Higher fatty acid (rxn39489)
- 2 NADPH + Acetyl-CoA + 4 H+ + Malonyl-CoA <=> H2O + 2 NADP + CoA + CO2 + Long-chain acyl-CoA (rxn39491)
- Acetyl-CoA + 7 Malonyl-CoA + ACP <=> 7 CoA + 7 CO2 + 3,5,7,9,11,13,15-Heptaoxo-hexadecanoyl-[acp] (rxn39739)
- Acetyl-CoA + Demethyl-desacetyl-rifamycin SV <=> CoA + 27-O-Demethyl-rifamycin SV (rxn39784)
- Acetyl-CoA + Poly(sialoside) <=> CoA + Polysialic acid acetylated at O-9 (rxn39798)
- Acetyl-CoA + N-Hydroxyarylamine <=> CoA + N-Acetoxyarylamine (rxn39896)
- Acetyl-CoA + UDP-2-acetamido-4-amino-2,4,6-trideoxyglucose <=> CoA + H+ + UDP-2,4-diacetamido-2,4,6-trideoxy-alpha-D-glucopyranose (rxn40003, EC 2.3.1.203)
- Acetyl-CoA + UDP-2-acetamido-3-amino-2,3-dideoxy-alpha-D-glucuronate <=> CoA + H+ + UDP-2,3-diacetamido-2,3-dideoxy-alpha-D-glucuronate (rxn40004, EC 2.3.1.201)
- Acetyl-CoA + dTDP-4-amino-4,6-dideoxy-D-glucose <=> CoA + H+ + dTDP-4-acetamido-4,6-dideoxy-D-glucose (rxn40061, EC 2.3.1.209)
- Acetyl-CoA + Fumigaclavine B <=> CoA + Fumigaclavine A (rxn40077, EC 2.3.1.205)
- Acetyl-CoA + H+ + tetrahydrosarcinapterin <=> CoA + CO + 5-Methyl-H4SPT (rxn40084)
- Acetyl-CoA + p-Coumaryl alcohol <=> CoA + coumaryl acetate (rxn40104)
- Acetyl-CoA + Styrylcarbinol <=> CoA + Cinnamyl acetate (rxn40266)
- H2O + Acetyl-CoA + Phenylpyruvate => CoA + H+ + 2-Benzylmalic acid (rxn40284)
- Acetyl-CoA + 4-amino-4,6-dideoxy-D-mannose <=> CoA + H+ + GDP-4-acetamido-4,6-dideoxy-alpha-D-mannose (rxn40293, EC 2.3.1.227)
- Acetyl-CoA + (S)-5-Amino-3-oxohexanoate <=> Acetoacetate + L-3-Aminobutyryl-CoA (rxn40325)
- Acetyl-CoA + Itaconate <=> Acetate + Itaconyl-CoA (rxn40352)
- Acetyl-CoA + Oxalate <=> Acetate + Oxalyl-CoA (rxn40364, EC 2.8.3.19)
- Acetyl-CoA + Thienamycin <=> CoA + H+ + N-Acetylthienamycin (rxn40476)
- Acetyl-CoA + Deacetyl MM 17880 <=> CoA + H+ + Epithienamycin F (rxn40477)
- Acetyl-CoA + N-terminal-L-Serine <=> CoA + H+ + N-terminal-N-Ac-L-Serine (rxn40516, EC 2.3.1.255)
- Acetyl-CoA + (11E)-tetradec-11-enol <=> CoA + (11E)-tetradec-11-en-1-yl acetate (rxn40548)
- Acetyl-CoA + 2 L-Glutamine <=> H2O + CoA + H+ + N-acetyl-L-glutaminyl-L-glutamine (rxn40659)
- Acetyl-CoA + L-methionyl-L-asparaginyl-Protein <=> CoA + H+ (rxn40712, EC 2.3.1.254)
- Acetyl-CoA + L-Glutamate5-semialdehyde <=> CoA + H+ + 2-Acetamido-5-oxopentanoate (rxn40715, EC 2.3.1.271)
- Acetyl-CoA + ACP <=> CoA (rxn40718, EC 2.3.1.38)
- 14 NADPH + Acetyl-CoA + 22 H+ + 9 Malonyl-CoA => 8 H2O + 14 NADP + 10 CoA + 9 CO2 + Arachidonate (rxn40743)
- Acetyl-CoA + 4-cis-undecenoyl-CoA <=> CoA + 6-cis, 3-oxo-tridecenoyl-CoA (rxn40881, EC 2.3.1.16)
- Acetyl-CoA + 16:1-delta9-CoA <=> CoA + 3-oxo-(11Z)-octadecenoyl-CoA (rxn41078)
- Acetyl-CoA + Beta-D-Galactosides <=> CoA (rxn41111, EC 2.3.1.18)
- Acetyl-CoA + 4-trans-undecenoyl-CoA <=> CoA + 6-trans-3-oxo-tridecenoyl-CoA (rxn41118)
- Acetyl-CoA + (9Z)-tetradecenol <=> CoA + (9Z)-tetradecen-1-yl acetate (rxn41258)
- Acetyl-CoA + 2-Butenoate <=> Acetate + Crotonyl-CoA (rxn41271, EC 2.8.3.-)
- Acetyl-CoA + L-methionyl-L-tryptophanyl-Protein <=> CoA + H+ (rxn41280, EC 2.3.1.256)
- H2O + Acetyl-CoA + CPD-19485 <=> CoA + H+ + CPD-19482 (rxn41285)
- Acetyl-CoA + 8-oxo-trans-neoxanthin <=> CoA + (3'S,5'R,6'R)-3'-acetoxy-5,6-epoxy-3,5'-dihydroxy-6',7'-didehydro-5,6,7,8,5',6'-hexahydro-beta,beta-caroten-8-one (rxn41324)
- Acetyl-CoA + Aryl-Amines <=> CoA + N-acetylarylamines (rxn41416, EC 2.3.1.5)
- 19 NADPH + Acetyl-CoA + 37 H+ + 15 Malonyl-CoA => 8 H2O + 19 NADP + 19 CoA + 18 CO2 + decarboxy-dehydroxy-demycosaminyl-nystatin (rxn41422)
- 3 NADPH + O2 + Acetyl-CoA + 8 H+ + 5 Malonyl-CoA => 4 H2O + 3 NADP + 6 CoA + 6 CO2 + 1,8-Dihydroxy-3-methylnaphthalene (rxn41470)
- Acetyl-CoA + 3-amino-4-hydroxybenzaldehyde => CoA + 3-acetylamino-4-hydroxybenzaldehyde (rxn41514)
- Acetyl-CoA + L-methionyl-L-lysyl-Protein <=> CoA + H+ (rxn41655, EC 2.3.1.258)
- Acetyl-CoA + Ciliatine <=> CoA + H+ + (2-acetamidoethyl)phosphonate (rxn41700, EC 2.3.1.dd)
- Acetyl-CoA + D-Lactate <=> Acetate + D-lactoyl-CoA (rxn41806, EC 2.8.3.1)
- 5 NADPH + 2 S-Adenosyl-L-methionine + Acetyl-CoA + 7 H+ + 5 Malonyl-CoA + ACP <=> 4 H2O + 5 NADP + 6 CoA + 5 CO2 + 2 S-Adenosyl-homocysteine + CPD-17136 (rxn41807)
- Acetyl-CoA + D-Tryptophan => CoA + H+ (rxn41824, EC 2.3.1.34)
- Acetyl-CoA + BCCP-monomers <=> CoA + H+ + Tubulin-acetyl-L-lysine (rxn41832, EC 2.3.1.48)
- Acetyl-CoA + Ornithine <=> CoA + H+ + L-N-delta-acetylornithine (rxn41978)
- Acetyl-CoA + 1-tetradecanol <=> CoA + tetradecan-1-yl acetate (rxn41989)
- Acetyl-CoA + (9Z,11E)-tetradeca-9,11-dien-1-ol <=> CoA + (9Z,11E)-tetradeca-9,11-dien-1-yl acetate (rxn42081)
- 4 NADPH + 2 S-Adenosyl-L-methionine + Acetyl-CoA + 5 H+ + 4 Malonyl-CoA + ACP <=> 3 H2O + 4 NADP + 5 CoA + 4 CO2 + 2 S-Adenosyl-homocysteine + CPD-17125 (rxn42146)
- Acetyl-CoA + 4-hydroxy-2-nonenal-[L-Cys] conjugate <=> CoA + H+ + 2-acetamido-3-[(4-hydroxy-1-oxononan-3-yl)sulfanyl]propanoate (rxn42224, EC 2.3.1.80)
- Acetyl-CoA + L-methionyl--Membrane-Protein <=> CoA + H+ + N-Ac-L-Met-L-Lys-Membrane-Protein (rxn42225, EC 2.3.1.259)
- Acetyl-CoA + (5Z)-dodec-5-enoyl-CoA <=> CoA + 3-oxo-(7Z)-tetradecenoyl-CoA (rxn42288)
- Acetyl-CoA + trans-2,3-dehydroadipyl-coA <=> CoA + 3-Oxo-5,6-dehydrosuberyl-CoA (rxn42291, EC 2.3.1.223)
- 3 NADPH + 3 Acetyl-CoA + 2 H+ + ACP <=> H2O + 3 NADP + 3 CoA + CO2 + CPD-18035 (rxn42374)
- Acetyl-CoA + L-methionyl-L-glutamyl-Protein <=> CoA + H+ (rxn42405)
- Acetyl-CoA + CPD-10464 <=> CoA + O9-acetyl-polysialic-acid (rxn42495, EC 2.3.1.136)
- 2 S-Adenosyl-L-methionine + Acetyl-CoA + 3 Malonyl-CoA => 4 CoA + 3 CO2 + 2 S-Adenosyl-homocysteine + 3,5-dimethylorsellinate (rxn42512)
- NADPH + S-Adenosyl-L-methionine + Acetyl-CoA + 3 H+ + 3 Malonyl-CoA => H2O + NADP + 4 CoA + 3 CO2 + S-Adenosyl-homocysteine + 3-methylorcinaldehyde (rxn42538)
- 2 NADPH + O2 + Acetyl-CoA + 6 H+ + 5 Malonyl-CoA => 3 H2O + 2 NADP + 6 CoA + 5 CO2 + hexaketide pyrone (rxn42617)
- 3 NADPH + Acetyl-CoA + 7 H+ + 5 Malonyl-CoA => 4 H2O + 3 NADP + 6 CoA + 5 CO2 + 5-Methyl-1-naphthoate (rxn42671, EC 2.3.1.236)
- Acetyl-CoA + N-terminal-L-alanine <=> CoA + H+ + N-terminal-N-Ac-L-alanine (rxn42729)
- Acetyl-CoA + (3E)-dec-3-enoyl-CoA <=> CoA + (5E)-3-oxo-dodec-5-enoyl-CoA (rxn42813)
- Acetyl-CoA + 3,15-diacetyl-nivalenol <=> CoA + 3,4,15-triacetyl-nivalenol (rxn42845)
- Acetyl-CoA + 3-hydroxytrichothecene <=> CoA + isotrichodermin (rxn42892)
- Acetyl-CoA + S-(4-hydroxy-1-methylpentanyl)-L-cysteine <=> CoA + H+ + 3-methylbutanol-N-acetyl-L-cysteine (rxn42919)
- 3 S-Adenosyl-L-methionine + Acetyl-CoA + 12 H+ + 7 Malonyl-CoA + ACP + 8 NADH-P-OR-NOP <=> 6 H2O + 8 CoA + 7 CO2 + 3 S-Adenosyl-homocysteine + 8 NAD-P-OR-NOP + CPD-18282 (rxn43054)
- Acetyl-CoA + Sophorosyloxy-FAs-O-6-Acet <=> CoA + Sophorosyloxy-FAs-O-6-Diacet (rxn43071)
- Acetyl-CoA + L-methionyl-L-phenylalanyl-Protein <=> CoA + H+ (rxn43094)
- Acetyl-CoA + S18-N-terminal-L-alanine <=> CoA + H+ (rxn43107, EC 2.3.1.266)
- Acetyl-CoA + [(S)-1-aminoethyl]phosphonate => CoA + [(1S)-1-acetamidoethyl]phosphonate (rxn43248)
- Acetyl-CoA + 5 H+ + 6 Malonyl-CoA + ACP <=> H2O + 7 CoA + 6 CO2 + CPD-17794 (rxn43404)
- Acetyl-CoA + 3 H+ + 3 Malonyl-CoA + 1,4,5,10,13-pentahydroxy-delta2,3-protoilludene => H2O + 4 CoA + 3 CO2 + melledonol (rxn43427, EC 2.3.1.M46)
- 14 NADPH + Acetyl-CoA + 23 H+ + 10 Malonyl-CoA <=> 9 H2O + 14 NADP + 11 CoA + 10 CO2 + Docosahexaenoic acid (rxn43482)
- Acetyl-CoA + (2R,3S,4S,7R)-3-hydroxy-4,6-dimethyl-6,11-diazatetracyclo[7.6.1.02,7.012,16]hexadeca-1(16),9,12,14-tetraen-6-ium <=> CoA + (2R,3S,4S,7R)-3-(acetyloxy)-4,6-dimethyl-6,11-diazatetracyclo[7.6.1.02,7.012,16]hexadeca-1(16),9,12,14-tetraen-6-ium (rxn43562, EC 2.3.1.205)
- Acetyl-CoA + 3-APPn <=> CoA + H+ + (2-acetamidopropyl)phosphonate (rxn43654)
- Acetyl-CoA + (13S,14R)-1,13-dihydroxy-N-methylcanadine <=> CoA + (13S,14R)-13-O-acetyl-1-hydroxy-N-methylcanadine (rxn43677, EC 2.3.1.df)
- Acetyl-CoA + dithioholothin => CoA + dithioholomycin (rxn43881)
- Acetyl-CoA + Protein-N-terminal-L-threonine <=> CoA + H+ + Protein-N-terminal-N-Ac-L-threonine (rxn43909)
- Acetyl-CoA + AMPA => CoA + (acetamidomethyl)phosphonate (rxn43922)
- Acetyl-CoA + 3 H+ + 3 Malonyl-CoA + ACP <=> H2O + 4 CoA + 3 CO2 (rxn43925)
- Acetyl-CoA + 12,13-epoxy-trichothec-9-en-4beta-ol <=> CoA + 12,13-epoxytrichothec-9-en-4-ol acetate (rxn43951)
- Acetyl-CoA + 15-O-deacetylcalonectrin <=> CoA + calonectrin (rxn44009)
- 2 NADPH + CO2 + 2 Acetyl-CoA + H+ + ETF-Oxidized <=> 2 NADP + CoA + Glyoxalate + Propionyl-CoA + ETF-Reduced (rxn44035)
- Acetyl-CoA + tabtoxinine-beta-lactam <=> CoA + H+ + N-acetyl-tabtoxinine-beta-lactam (rxn44104)
- Acetyl-CoA + (7Z)-hexadec-7-enoyl-CoA <=> CoA + 3-oxo-(9Z)-octadecenoyl-CoA (rxn44184)
- Acetyl-CoA + L-beta-Lysine <=> CoA + H+ + (3S)-6-acetamido-3-aminohexanoate (rxn44215, EC 2.3.1.264)
- Acetyl-CoA + L-methionyl-L-aspartyl-Protein <=> CoA + H+ (rxn44237)
- Acetyl-CoA + S-Substituted-L-Cysteines <=> CoA + H+ + Mercapturic acid (rxn44299)
- Acetyl-CoA + (11Z)-octadec-11-en-1-ol <=> CoA + acetyl (11Z)-octadec-11-enoate (rxn44345)
- Acetyl-CoA + 2 H+ + 3 Malonyl-CoA => 4 CoA + 3 CO2 + Orsellinate (rxn44495)
- Acetyl-CoA + (3Z,5E)-dodeca-3,5-dienoyl-CoA <=> CoA + 5-cis, 7-trans-3-oxo-tetradecadienoyl-CoA (rxn44515)
- Acetyl-CoA + 2-Arylethylamines <=> CoA + H+ (rxn44558, EC 2.3.1.87)
- Acetyl-CoA + Serotonin => CoA + H+ (rxn44581)
- Acetyl-CoA + L-methionyl-L-seryl-Protein <=> CoA + H+ (rxn44586)
- Acetyl-CoA + Protein-L-lysine <=> CoA + H+ + Tubulin-acetyl-L-lysine (rxn44612)
- Acetyl-CoA + 3 H+ + 3 Malonyl-CoA + 1,4,5-trihydroxy-delta2,3-protoilludene => H2O + 4 CoA + 3 CO2 + melleolide F (rxn44619)
- H2O + ATP + Acetyl-CoA + 16S-rRNA-cytidine1402 <=> ADP + Phosphate + CoA + H+ + Elongator-tRNAMet-acetylcytidine (rxn44743, EC 2.3.1.193)
- Acetyl-CoA + 2-trans-nonenoyl-CoA <=> CoA + 4-trans-3-oxo-undecenoyl-CoA (rxn44744)
- Acetyl-CoA + Sophorosyloxy-Fatty-Acids <=> CoA + Sophorosyloxy-FAs-O-6-Acet (rxn44931)
- Acetyl-CoA + (3Z)-Dodecenoyl-CoA <=> CoA + 3-keto-5-cis-tetradecenoyl-CoA (rxn44968)
- Acetyl-CoA + (3Z)-dec-3-enoyl-CoA <=> CoA + 3-oxo-(5Z)-dodecenoyl-CoA (rxn45041)
- Acetyl-CoA + CMP-5'-N-hydroxy-3-(aminopropyl)phosphonate <=> CoA + CMP-5'-3-(N-acetyl-N-hydroxy)aminopropylphosphonate (rxn45046)
- Acetyl-CoA + N-terminal-L-cysteine <=> CoA + H+ + N-terminal-N-Ac-L-cysteine (rxn45056)
- Acetyl-CoA + L-methionyl-L-valyl-Protein <=> CoA + H+ (rxn45138)
- Acetyl-CoA + UDP-N-acetylglucosamine <=> CoA + 4-O-acetyl-UDP-N-acetylglucosamine (rxn45164)
- Acetyl-CoA + Gentamicin C <=> CoA + H+ (rxn45201, EC 2.3.1.60)
- Acetyl-CoA + dTDP-3-amino-3,6-dideoxy-alpha-D-glucopyranose <=> CoA + H+ + dTDP-3-acetamido-3,6-dideoxy-alpha-D-glucopyranose (rxn45218)
- Acetyl-CoA + N-terminal-L-valine <=> CoA + H+ (rxn45279)
- Acetyl-CoA + (5Z)-tetradec-5-enoyl-CoA <=> CoA + 3-oxo-(7Z)-hexadecenoyl-CoA (rxn45305)
- Acetyl-CoA + 3,4-AHBA <=> CoA + 3-acetylamino-4-hydroxybenzoate (rxn45313)
- Acetyl-CoA + (11Z)-tetradec-11-enol <=> CoA + (11Z)-tetradec-11-en-1-yl acetate (rxn45319)
- 5 NADPH + 4 S-Adenosyl-L-methionine + Acetyl-CoA + 6 H+ + 6 Malonyl-CoA + ACP <=> 5 H2O + 5 NADP + 7 CoA + 6 CO2 + 4 S-Adenosyl-homocysteine + CPD-17997 (rxn45344)
- Acetyl-CoA + Spermine => CoA + H+ (rxn45357)
- Acetyl-CoA + D-(1-Aminoethyl)phosphonate => CoA + [(1R)-1-acetamidoethyl]phosphonate (rxn45428)
- Acetyl-CoA + N-terminal-L-Serine-Histone-H4 <=> CoA + H+ + N-terminal-N-Ac-L-Serine-Histone-4 (rxn45539, EC 2.3.1.257)
- Acetyl-CoA + 7-carboxy-4-methyl-5-oxoheptanoyl-CoA <=> CoA + 9-carboxy-6-methyl-3,7-dioxononanoyl-CoA (rxn45558)
- Acetyl-CoA + 5-carboxy-2-methyl-3-oxopentanoyl-CoA <=> CoA + 7-carboxy-4-methyl-3,5-dioxoheptanoyl-CoA (rxn45581)
- Acetyl-CoA + 6-amino-4H-[1,2]dithiolo[4,3-b]pyrrol-5-one => CoA + 6-acetamido-1,2-dithiolo[4,3-b]pyrrol-5(4H)-one (rxn45659)
- Acetyl-CoA + ardeemin <=> CoA + 5-N-acetylardeemin (rxn45666)
- Acetyl-CoA + 1,3-Propanediamine <=> CoA + H+ + N-(3-aminopropyl)acetamide (rxn45674)
- 9 NADPH + 3 S-Adenosyl-L-methionine + Acetyl-CoA + 13 H+ + 8 Malonyl-CoA + ACP <=> 7 H2O + 9 NADP + 9 CoA + 8 CO2 + 3 S-Adenosyl-homocysteine + CPD-17434 (rxn45795)
- Acetyl-CoA + Optal <=> CoA + propyl acetate (rxn45821)
- Acetyl-CoA + andilesin A <=> CoA + acetyl-andilesin A (rxn45901)
- 5 NADPH + S-Adenosyl-L-methionine + Acetyl-CoA + 8 H+ + 5 Malonyl-CoA + ACP <=> 4 H2O + 5 NADP + 6 CoA + 5 CO2 + S-Adenosyl-homocysteine + CPD-17135 (rxn45958)